Text mining of the figure suggests these Homo sapiens genes: GPER1, MST1, YY1AP1, YWHAQ, MAPK8, MAPK9, MAPK10

Caption: Scheme depicting the mechanism underlying chronic G1-induced cytoprotective effects against H2O2-induced cell death. In cultured H9c2 myoblasts, treatment with the cytotoxic agent, H2O2 increases the reactive oxygen species (ROS, ) production, which promotes the phosphorylation of MST1 (p-MST1). p-MST1 initiates activation of cascades that lead to phosphorylation of YAP (p-YAP). p-YAP is sequestered in the cytosol and subsequently degraded. In addition, increase in p-MST1 promotes the phosphorylation of JNK that upregulates proapoptotic genes. On the other hand, chronic GPER1 activation with its agonists E2 or G1 stimulates subcellular signaling that preserves mitochondrial structure and polarization leading to reduced ROS production and delayed mPTP opening. Reduction in ROS production is postulated to mitigate the phosphorylation of MST1, which increases the non-phosphorylated YAP. Thereafter, YAP translocates into the nucleus to upregulate prosurvival genes that, therefore, promote cell survival.
Paper: Chronic GPER1 Activation Protects Against Oxidative Stress-Induced Cardiomyoblast Death via Preservation of Mitochondrial Integrity and Deactivation of Mammalian Sterile-20-Like Kinase/Yes-Associated Protein Pathway. Abdulhafiz Imam Aliagan, et al. Front Endocrinol (Lausanne). 2020;11:579161. PMC7604496, Figure 7
Pathway figure: Scheme depicting the mechanism underlying chronic G1-induced cytoprotective effects against H2O2-induced cell death
